Trifucosyl Lewis y
KEGG glycan G00082
Also called: (Gal)3 (Glc)1 (GlcNAc)2 (LFuc)3 (Cer)1

Properties:
* Mass: 1493.4 (Cer)
* Composition: (Gal)3 (Glc)1 (GlcNAc)2 (LFuc)3 (Cer)1

Reactions:
* GDP-L-fucose + G00081 <=> GDP + Trifucosyl Lewis y (R06227, EC 2.4.1.152, 2.4.1.65)

Pathways:
* Glycosphingolipid biosynthesis - lacto and neolacto series (map00601)

Classification:
* Lipids > SP  Sphingolipids > SP05 Neutral glycosphingolipids > SP0505 Galbeta1-4GlcNAcbeta1-3Galbeta1-4Glc- (Neolacto series)
* Glycan epitopes [br08111.html]
* Cancer-associated carbohydrates [br08441.html] > Glycosphingolipid

Cross-references:
* CCSD:
* GlyTouCan: G03564IA
* LIPIDMAPS: LMSP0505BA00
* JCGGDB: JCGG-STR019584
* GlycoEpitope: EP0018 EP0094
